Organism: Homo sapiens

Regulation collected from pathway and interaction resources:
Binding partners, no direction known: ZNF446 [HINT, HuRI; PMID 31403225, 33961781]

Intercellular roles and location: intracellular

Target: ZNF18
Identifier: P17022
Protein name: Zinc finger protein 18